Isocitrate lyase (aceA, b4015, UniProt P0A9G6); also called ICL, Isocitrase, Isocitratase

Organism: Escherichia coli K-12 MG1655
EC: 4.1.3.1
Location: Cytoplasm
General function: Involved in isocitrate lyase activity
Specific function: Catalyzes the formation of succinate and glyoxylate from isocitrate, a key step of the glyoxylate cycle. May be involved in the assimilation of one-carbon compounds via the isocitrate lyase- positive serine pathway

Reactions
Isocitric acid <=> Succinic acid + Glyoxylic acid

Pathways
Secondary Metabolites: Glyoxylate cycle (PW000967); glycolate and glyoxylate degradation II (PW002021); Glyoxylate and dicarboxylate metabolism (ec00630); Metabolic pathways (eco01100); Microbial metabolism in diverse environments (ec01120)

Metabolites
Glyoxylic acid; Isocitric acid; Succinic acid

Gene Ontology
Function: carbon-carbon lyase activity; catalytic activity; isocitrate lyase activity; lyase activity; oxo-acid-lyase activity
Process: carboxylic acid metabolic process; cellular metabolic process; metabolic process; organic acid metabolic process; oxoacid metabolic process

References
PMID 8265357, PMID 9278503, PMID 3060852, PMID 3050899, PMID 16738553, PMID 3291954, PMID 2836370, PMID 3049537, PMID 3290857, PMID 7826335, PMID 3276689